Nop56p-associated pre-rRNA complex

Organism: Homo sapiens

Subunits:
Actin, aortic smooth muscle (ACTA2, UniProt P62736). Actins are highly conserved proteins that are involved in various types of cell motility and are ubiquitously expressed in all eukaryotic cells.
Actin, gamma-enteric smooth muscle (ACTG2, UniProt P63267). Actins are highly conserved proteins that are involved in various types of cell motility and are ubiquitously expressed in all eukaryotic cells.
Ribosome biogenesis protein BRX1 homolog (BRIX1, UniProt Q8TDN6). Required for biogenesis of the 60S ribosomal subunit.
Nucleolar RNA helicase 2 (DDX21, UniProt Q9NR30), EC 3.6.4.13. Can unwind double-stranded RNA (helicase) and can fold or introduce a secondary structure to a single-stranded RNA (foldase). Functions as cofactor for JUN-activated transcription. Involved in rRNA processing.
ATP-dependent RNA helicase A (DHX9, UniProt Q08211), EC 3.6.4.13. Unwinds double-stranded DNA and RNA in a 3' to 5' direction. Alteration of secondary structure may subsequently influence interactions with proteins or other nucleic acids. Functions as a transcriptional activator. Component of the CRD-mediated complex that promotes MYC mRNA stability. Involved with LARP6 in the stabilization of type I collagen mRNAs for CO1A1 and CO1A2.
Probable rRNA-processing protein EBP2 (EBNA1BP2, UniProt Q99848). Required for the processing of the 27S pre-rRNA.
Elongation factor 1-alpha 1 (EEF1A1, UniProt P68104). This protein promotes the GTP-dependent binding of aminoacyl-tRNA to the A-site of ribosomes during protein biosynthesis
Elongation factor 2 (EEF2, UniProt P13639). This protein promotes the GTP-dependent translocation of the nascent protein chain from the A-site to the P-site of the ribosome
rRNA 2'-O-methyltransferase fibrillarin (FBL, UniProt P22087), EC 2.1.1.-. Involved in pre-rRNA processing. Utilizes the methyl donor S-adenosyl-L-methionine to catalyze the site-specific 2'- hydroxyl methylation of ribose moieties in pre-ribosomal RNA. Site specificity is provided by a guide RNA that base pairs with the substrate. Methylation occurs at a characteristic distance from the sequence involved in base pairing with the guide RNA
Guanine nucleotide-binding protein-like 3 (GNL3, UniProt Q9BVP2). May be required to maintain the proliferative capacity of stem cells and may play an important role in tumorigenesis
Histone H1x (H1FX, UniProt Q92522). Histones H1 are necessary for the condensation of nucleosome chains into higher-order structures.
Histone H1.3 (HIST1H1D, UniProt P16402). Histone H1 protein binds to linker DNA between nucleosomes forming the macromolecular structure known as the chromatin fiber. Histones H1 are necessary for the condensation of nucleosome chains into higher-order structured fibers. Acts also as a regulator of individual gene transcription through chromatin remodeling, nucleosome spacing and DNA methylation (By similarity).
Histone H2B type 1-M (HIST1H2BM, UniProt Q99879). Core component of nucleosome. Nucleosomes wrap and compact DNA into chromatin, limiting DNA accessibility to the cellular machineries which require DNA as a template. Histones thereby play a central role in transcription regulation, DNA repair, DNA replication and chromosomal stability. DNA accessibility is regulated via a complex set of post-translational modifications of histones, also called histone code, and nucleosome remodeling.
Heterogeneous nuclear ribonucleoprotein A1 (HNRNPA1, UniProt P09651). Involved in the packaging of pre-mRNA into hnRNP particles, transport of poly(A) mRNA from the nucleus to the cytoplasm and may modulate splice site selection. May play a role in HCV RNA replication.
Heterogeneous nuclear ribonucleoprotein M (HNRNPM, UniProt P52272). Pre-mRNA binding protein in vivo, binds avidly to poly(G) and poly(U) RNA homopolymers in vitro. Involved in splicing. Acts as a receptor for carcinoembryonic antigen in Kupffer cells, may initiate a series of signaling events leading to tyrosine phosphorylation of proteins and induction of IL-1 alpha, IL-6, IL-10 and tumor necrosis factor alpha cytokines.
Heterogeneous nuclear ribonucleoprotein U (HNRNPU, UniProt Q00839). Component of the CRD-mediated complex that promotes MYC mRNA stabilization. Binds to pre-mRNA. Has high affinity for scaffold-attached region (SAR) DNA. Binds to double- and single-stranded DNA and RNA. Plays a role in the circadian regulation of the core clock component ARNTL/BMAL1 transcription (By similarity).
Insulin-like growth factor 2 mRNA-binding protein 1 (IGF2BP1, UniProt Q9NZI8). RNA-binding factor that recruits target transcripts to cytoplasmic protein-RNA complexes (mRNPs). This transcript 'caging' into mRNPs allows mRNA transport and transient storage. It also modulates the rate and location at which target transcripts encounter the translational apparatus and shields them from endonuclease attacks or microRNA-mediated degradation. Plays a direct role in the transport and translation of transcripts required for axonal regeneration in adult sensory neurons (By similarity). Regulates localized beta-actin/ACTB mRNA translation, a crucial process for cell polarity, cell migration and neurite outgrowth. Co-transcriptionally associates with the ACTB mRNA in the nucleus. This binding involves a conserved 54-nucleotide element in the ACTB mRNA 3'-UTR, known as the 'zipcode'. The RNP thus formed is exported to the cytoplasm, binds to a motor protein and is transported along the cytoskeleton to the cell periphery. During transport, prevents ACTB mRNA from being translated into protein. When the RNP complex reaches its destination near the plasma membrane, IGF2BP1 is phosphorylated. This releases the mRNA, allowing ribosomal 40S and 60S subunits to assemble and initiate ACTB protein synthesis. Monomeric ACTB then assembles into the subcortical actin cytoskeleton (By similarity). During neuronal development, key regulator of neurite outgrowth, growth cone guidance and neuronal cell migration, presumably through the spatiotemporal fine tuning of protein synthesis, such as that of ACTB (By similarity). May regulate mRNA transport to activated synapses (By similarity). Binds to and stabilizes ABCB1/MDR-1 mRNA (By similarity). During interstinal wound repair, interacts with and stabilizes PTGS2 transcript. PTGS2 mRNA stabilization may be crucial for colonic mucosal wound healing (By similarity). Binds to the 3'-UTR of IGF2 mRNA by a mechanism of cooperative and sequential dimerization and regulates IGF2 mRNA subcellular localization and translation. Binds to MYC mRNA, in the coding region instability determinant (CRD) of the open reading frame (ORF), hence prevents MYC cleavage by endonucleases and possibly microRNA targeting to MYC-CRD. Binds to the 3'-UTR of CD44 mRNA and stabilizes it, hence promotes cell adhesion and invadopodia formation in cancer cells. Binds to the oncofetal H19 transcript and to the neuron-specific TAU mRNA and regulates their localizations. Binds to and stabilizes BTRC/FBW1A mRNA. Binds to the adenine-rich autoregulatory sequence (ARS) located in PABPC1 mRNA and represses its translation. PABPC1 mRNA-binding is stimulated by PABPC1 protein. Prevents BTRC/FBW1A mRNA degradation by disrupting microRNA-dependent interaction with AGO2. Promotes the directed movement of tumor-derived cells by fine-tuning intracellular signaling networks. Binds to MAPK4 3'-UTR and inhibits its translation. Interacts with PTEN transcript open reading frame (ORF) and prevents mRNA decay. This combined action on MAPK4 (down-regulation) and PTEN (up-regulation) antagonizes HSPB1 phosphorylation, consequently it prevents G-actin sequestration by phosphorylated HSPB1, allowing F-actin polymerization. Hence enhances the velocity of cell migration and stimulates directed cell migration by PTEN-modulated polarization. Interacts with Hepatitis C virus (HCV) 5'-UTR and 3'-UTR and specifically enhances translation at the HCV IRES, but not 5'-cap-dependent translation, possibly by recruiting eIF3. Interacts with HIV-1 GAG protein and blocks the formation of infectious HIV-1 particles. Reduces HIV-1 assembly by inhibiting viral RNA packaging, as well as assembly and processing of GAG protein on cellular membranes. During cellular stress, such as oxidative stress or heat shock, stabilizes target mRNAs that are recruited to stress granules, including CD44, IGF2, MAPK4, MYC, PTEN, RAPGEF2 and RPS6KA5 transcripts.
Interleukin enhancer-binding factor 2 (ILF2, UniProt Q12905). Appears to function predominantly as a heterodimeric complex with ILF3. This complex may regulate transcription of the IL2 gene during T-cell activation. It can also promote the formation of stable DNA-dependent protein kinase holoenzyme complexes on DNA. Essential for the efficient reshuttling of ILF3 (isoform 1 and isoform 2) into the nucleus.
Interleukin enhancer-binding factor 3 (ILF3, UniProt Q12906). May facilitate double-stranded RNA-regulated gene expression at the level of post-transcription. Can act as a translation inhibitory protein which binds to coding sequences of acid beta-glucosidase (GCase) and other mRNAs and functions at the initiation phase of GCase mRNA translation, probably by inhibiting its binding to polysomes. Can regulate protein arginine N-methyltransferase 1 activity. May regulate transcription of the IL2 gene during T-cell activation. Can promote the formation of stable DNA-dependent protein kinase holoenzyme complexes on DNA. The phosphorylated form at Thr-188 and Thr-315, in concert with EIF2AK2/PKR can inhibit vesicular stomatitis virus (VSV) replication (By similarity).
Putative RNA-binding protein Luc7-like 2 (LUC7L2, UniProt Q9Y383). May bind to RNA via its Arg/Ser-rich domain.
Cell growth-regulating nucleolar protein (LYAR, UniProt Q9NX58)
Myb-binding protein 1A (MYBBP1A, UniProt Q9BQG0). May activate or repress transcription via interactions with sequence specific DNA-binding proteins. Repression may be mediated at least in part by histone deacetylase activity (HDAC activity)
Nucleosome assembly protein 1-like 1 (NAP1L1, UniProt P55209). May be involved in modulating chromatin formation and contribute to regulation of cell proliferation.
Nucleolin (NCL, UniProt P19338). Nucleolin is the major nucleolar protein of growing eukaryotic cells. It is found associated with intranucleolar chromatin and pre-ribosomal particles. It induces chromatin decondensation by binding to histone H1. It is thought to play a role in pre-rRNA transcription and ribosome assembly. May play a role in the process of transcriptional elongation. Binds RNA oligonucleotides with 5'-UUAGGG-3' repeats more tightly than the telomeric single-stranded DNA 5'-TTAGGG-3' repeats.
NHP2-like protein 1 (NHP2L1, UniProt P55769). Binds to the 5'-stem-loop of U4 snRNA and may play a role in the late stage of spliceosome assembly. The protein undergoes a conformational change upon RNA-binding.
Nucleolar protein 58 (NOP58, UniProt Q9Y2X3). Required for 60S ribosomal subunit biogenesis (By similarity). Core component of box C/D small nucleolar ribonucleoprotein (snoRNP) particles. Required for the biogenesis of box C/D snoRNAs such as U3, U8 and U14 snoRNAs.
Nucleolar protein 56 (NOP56, UniProt O00567). Involved in the early to middle stages of 60S ribosomal subunit biogenesis. Core component of box C/D small nucleolar ribonucleoprotein (snoRNP) particles. Required for the biogenesis of box C/D snoRNAs such U3, U8 and U14 snoRNAs.
Nucleolar and coiled-body phosphoprotein 1 (NOLC1, UniProt Q14978). Related to nucleologenesis, may play a role in the maintenance of the fundamental structure of the fibrillar center and dense fibrillar component in the nucleolus. It has intrinsic GTPase and ATPase activities. May play an important role in transcription catalyzed by RNA polymerase I
Nucleophosmin (NPM1, UniProt P06748). Involved in diverse cellular processes such as ribosome biogenesis, centrosome duplication, protein chaperoning, histone assembly, cell proliferation, and regulation of tumor suppressors p53/TP53 and ARF. Binds ribosome presumably to drive ribosome nuclear export. Associated with nucleolar ribonucleoprotein structures and bind single-stranded nucleic acids. Acts as a chaperonin for the core histones H3, H2B and H4. Stimulates APEX1 endonuclease activity on apurinic/apyrimidinic (AP) double-stranded DNA but inhibits APEX1 endonuclease activity on AP single-stranded RNA. May exert a control of APEX1 endonuclease activity within nucleoli devoted to repair AP on rDNA and the removal of oxidized rRNA molecules. In concert with BRCA2, regulates centrosome duplication. Regulates centriole duplication: phosphorylation by PLK2 is able to trigger centriole replication. Negatively regulates the activation of EIF2AK2/PKR and suppresses apoptosis through inhibition of EIF2AK2/PKR autophosphorylation.
Periodic tryptophan protein 1 homolog (PWP1, UniProt Q13610). May play an important role in cell growth and/or transcription.
RNA-binding protein 28 (RBM28, UniProt Q9NW13). Nucleolar component of the spliceosomal ribonucleoprotein complexes.
60S ribosomal protein L10 (RPL10, UniProt P27635)
60S ribosomal protein L10a (RPL10A, UniProt P62906)
60S ribosomal protein L11 (RPL11, UniProt P62913). Binds to 5S ribosomal RNA (By similarity). Required for rRNA maturation and formation of the 60S ribosomal subunits. Promotes nucleolar location of PML (By similarity).
60S ribosomal protein L12 (RPL12, UniProt P30050). Binds directly to 26S ribosomal RNA.
60S ribosomal protein L13 (RPL13, UniProt P26373)
60S ribosomal protein L13a (RPL13A, UniProt P40429). Associated with ribosomes but is not required for canonical ribosome function and has extra-ribosomal functions. Component of the GAIT (gamma interferon-activated inhibitor of translation) complex which mediates interferon-gamma-induced transcript-selective translation inhibition in inflammation processes. Upon interferon-gamma activation and subsequent phosphorylation dissociates from the ribosome and assembles into the GAIT complex which binds to stem loop-containing GAIT elements in the 3'-UTR of diverse inflammatory mRNAs (such as ceruplasmin) and suppresses their translation. In the GAIT complex interacts with m7G cap-bound eIF4G at or near the eIF3-binding site and blocks the recruitment of the 43S ribosomal complex. Involved in methylation of rRNA.
60S ribosomal protein L14 (RPL14, UniProt P50914)
60S ribosomal protein L15 (RPL15, UniProt P61313)
60S ribosomal protein L17 (RPL17, UniProt P18621)
60S ribosomal protein L18 (RPL18, UniProt Q07020)
60S ribosomal protein L18a (RPL18A, UniProt Q02543)
60S ribosomal protein L19 (RPL19, UniProt P84098)
60S ribosomal protein L21 (RPL21, UniProt P46778)
60S ribosomal protein L22 (RPL22, UniProt P35268)
60S ribosomal protein L23 (RPL23, UniProt P62829)
60S ribosomal protein L23a (RPL23A, UniProt P62750). This protein binds to a specific region on the 26S rRNA.
60S ribosomal protein L24 (RPL24, UniProt P83731)
60S ribosomal protein L26 (RPL26, UniProt P61254)
60S ribosomal protein L27 (RPL27, UniProt P61353)
60S ribosomal protein L27a (RPL27A, UniProt P46776)
60S ribosomal protein L28 (RPL28, UniProt P46779)
60S ribosomal protein L29 (RPL29, UniProt P47914)
60S ribosomal protein L3 (RPL3, UniProt P39023). The L3 protein is a component of the large subunit of cytoplasmic ribosomes.
60S ribosomal protein L30 (RPL30, UniProt P62888)
60S ribosomal protein L31 (RPL31, UniProt P62899)
60S ribosomal protein L32 (RPL32, UniProt P62910)
60S ribosomal protein L35 (RPL35, UniProt P42766)
60S ribosomal protein L35a (RPL35A, UniProt P18077). Required for the proliferation and viability of hematopoietic cells. Plays a role in 60S ribosomal subunit formation. The protein was found to bind to both initiator and elongator tRNAs and consequently was assigned to the P site or P and A site.
60S ribosomal protein L36 (RPL36, UniProt Q9Y3U8)
60S ribosomal protein L36a (RPL36A, UniProt P83881)
60S ribosomal protein L37a (RPL37A, UniProt P61513)
60S ribosomal protein L39 (RPL39, UniProt P62891)
60S ribosomal protein L4 (RPL4, UniProt P36578)
60S ribosomal protein L5 (RPL5, UniProt P46777). Required for rRNA maturation and formation of the 60S ribosomal subunits. This protein binds 5S RNA.
60S ribosomal protein L6 (RPL6, UniProt Q02878). Specifically binds to domain C of the Tax-responsive enhancer element in the long terminal repeat of HTLV-I.
60S ribosomal protein L7 (RPL7, UniProt P18124). Binds to G-rich structures in 28S rRNA and in mRNAs. Plays a regulatory role in the translation apparatus; inhibits cell-free translation of mRNAs.
60S ribosomal protein L7a (RPL7A, UniProt P62424)
60S ribosomal protein L8 (RPL8, UniProt P62917)
60S ribosomal protein L9 (RPL9, UniProt P32969)
60S acidic ribosomal protein P0 (RPLP0, UniProt P05388). Ribosomal protein P0 is the functional equivalent of E.coli protein L10.
60S acidic ribosomal protein P1 (RPLP1, UniProt P05386). Plays an important role in the elongation step of protein synthesis.
60S acidic ribosomal protein P2 (RPLP2, UniProt P05387). Plays an important role in the elongation step of protein synthesis.
40S ribosomal protein S11 (RPS11, UniProt P62280)
40S ribosomal protein S12 (RPS12, UniProt P25398)
40S ribosomal protein S13 (RPS13, UniProt P62277)
40S ribosomal protein S14 (RPS14, UniProt P62263)
40S ribosomal protein S15 (RPS15, UniProt P62841)
40S ribosomal protein S15a (RPS15A, UniProt P62244)
40S ribosomal protein S16 (RPS16, UniProt P62249)
40S ribosomal protein S17 (RPS17, UniProt P08708)
40S ribosomal protein S18 (RPS18, UniProt P62269). Located at the top of the head of the 40S subunit, it contacts several helices of the 18S rRNA.
40S ribosomal protein S2 (RPS2, UniProt P15880)
40S ribosomal protein S23 (RPS23, UniProt P62266)
40S ribosomal protein S24 (RPS24, UniProt P62847). Required for processing of pre-rRNA and maturation of 40S ribosomal subunits.
40S ribosomal protein S29 (RPS29, UniProt P62273)
40S ribosomal protein S3a (RPS3A, UniProt P61247). May play a role during erythropoiesis through regulation of transcription factor DDIT3.
40S ribosomal protein S6 (RPS6, UniProt P62753). May play an important role in controlling cell growth and proliferation through the selective translation of particular classes of mRNA.
40S ribosomal protein S7 (RPS7, UniProt P62081). Required for rRNA maturation.
40S ribosomal protein S8 (RPS8, UniProt P62241)
40S ribosomal protein S9 (RPS9, UniProt P46781)
Ribosomal L1 domain-containing protein 1 (RSL1D1, UniProt O76021). Regulates cellular senescence through inhibition of PTEN translation. Acts as a pro-apoptotic regulator in response to DNA damage.
SCY1-like protein 2 (SCYL2, UniProt Q6P3W7). Component of AP2-containing clathrin coated structures at the plasma membrane or of endocytic coated vesicles. According to PubMed:15809293, probable serine/threonine-protein kinase that phosphorylates, in vitro, the beta2-subunit of the plasma membrane adapter complex AP2 and other proteins in presence of poly-L-lysine. According to PubMed:16914521, has no detectable kinase activity in vitro. May regulate clathrin-dependent trafficking between the TGN and/or the endosomal system.
ADP/ATP translocase 2 (SLC25A5, UniProt P05141). Catalyzes the exchange of ADP and ATP across the mitochondrial inner membrane
Signal recognition particle 14 kDa protein (SRP14, UniProt P37108). Signal-recognition-particle assembly has a crucial role in targeting secretory proteins to the rough endoplasmic reticulum membrane. SRP9 together with SRP14 and the Alu portion of the SRP RNA, constitutes the elongation arrest domain of SRP. The complex of SRP9 and SRP14 is required for SRP RNA binding.
Serine/threonine-protein kinase SRPK1 (SRPK1, UniProt Q96SB4), EC 2.7.11.1. Plays a central role in the regulatory network for splicing, controlling the intranuclear distribution of splicing factors in interphase cells and the reorganization of nuclear speckles during mitosis. Hyperphosphorylates RS domain-containing proteins such as SFRS1 and SFRS2 on serine residues during metaphase but at lower levels during interphase. Locks onto SFRS1 to form a stable complex and processively phosphorylates the RS domain. Appears to mediate HBV core protein phosphorylation which is a prerequisite for pregenomic RNA encapsidation into viral capsids
Treacle protein (TCOF1, UniProt Q13428). May be involved in nucleolar-cytoplasmic transport. May play a fundamental role in early embryonic development, particularly in development of the craniofacial complex (By similarity). May participate in certain stages of ribosome biogenesis.
DNA topoisomerase 1 (TOP1, UniProt P11387), EC 5.99.1.2
Tubulin alpha-1A chain (TUBA1A, UniProt Q71U36). Tubulin is the major constituent of microtubules. It binds two moles of GTP, one at an exchangeable site on the beta chain and one at a non-exchangeable site on the alpha-chain
Tubulin beta-1 chain (TUBB1, UniProt Q9H4B7). Tubulin is the major constituent of microtubules. It binds two moles of GTP, one at an exchangeable site on the beta chain and one at a non-exchangeable site on the alpha-chain
Elongation factor Tu, mitochondrial (TUFM, UniProt P49411). This protein promotes the GTP-dependent binding of aminoacyl-tRNA to the A-site of ribosomes during protein biosynthesis
Splicing factor U2AF 35 kDa subunit (U2AF1, UniProt Q01081). Plays a critical role in both constitutive and enhancer-dependent splicing by mediating protein-protein interactions and protein-RNA interactions required for accurate 3'-splice site selection. Recruits U2 snRNP to the branch point. Directly mediates interactions between U2AF2 and proteins bound to the enhancers and thus may function as a bridge between U2AF2 and the enhancer complex to recruit it to the adjacent intron.
Splicing factor U2AF 65 kDa subunit (U2AF2, UniProt P26368). Necessary for the splicing of pre-mRNA. By recruiting PRPF19 and the PRP19C/Prp19 complex/NTC/Nineteen complex to the RNA polymerase II C-terminal domain (CTD), and thereby pre-mRNA, may couple transcription to splicing (PubMed:21536736). Induces cardiac troponin-T (TNNT2) pre-mRNA exon inclusion in muscle. Regulates the TNNT2 exon 5 inclusion through competition with MBNL1. Binds preferentially to a single-stranded structure within the polypyrimidine tract of TNNT2 intron 4 during spliceosome assembly. Required for the export of mRNA out of the nucleus, even if the mRNA is encoded by an intron-less gene. Represses the splicing of MAPT/Tau exon 10.
Nuclease-sensitive element-binding protein 1 (YBX1, UniProt P67809). Mediates pre-mRNA alternative splicing regulation. Binds to splice sites in pre-mRNA and regulates splice site selection. Binds and stabilizes cytoplasmic mRNA. Contributes to the regulation of translation by modulating the interaction between the mRNA and eukaryotic initiation factors (By similarity). Regulates the transcription of numerous genes. Its transcriptional activity on the multidrug resistance gene MDR1 is enhanced in presence of the APEX1 acetylated form at 'Lys-6' and 'Lys-7'. Binds to promoters that contain a Y-box (5'-CTGATTGGCCAA-3'), such as MDR1 and HLA class II genes. Promotes separation of DNA strands that contain mismatches or are modified by cisplatin. Has endonucleolytic activity and can introduce nicks or breaks into double-stranded DNA (in vitro). May play a role in DNA repair. Component of the CRD-mediated complex that promotes MYC mRNA stability. Binds preferentially to the 5'-[CU]CUGCG-3' motif in vitro.